Relations of Homo sapiens HMGN2P25 in Comparative Toxicogenomics Database, through Pathway Commons

HMGN2P25 is affected by propanal [PMID 26079696].